Reaction catalysed:
- (6S)-5,6,7,8-tetrahydrofolyl-(gamma-L-Glu)(n) + L-glutamate + ATP = (6S)-5,6,7,8-tetrahydrofolyl-(gamma-L-Glu)(n+1) + ADP + phosphate + H(+)
Rhea reactions: (6S)-5,6,7,8-tetrahydrofolyl-(gamma-L-Glu)(n) + L-glutamate + ATP = (6S)-5,6,7,8-tetrahydrofolyl-(gamma-L-Glu)(n+1) + ADP + phosphate + H(+) (RHEA:10580); 10-formyltetrahydrofolyl-(gamma-L-Glu)(n) + L-glutamate + ATP = 10-formyltetrahydrofolyl-(gamma-L-Glu)(n+1) + ADP + phosphate + H(+) (RHEA:51904); (6R)-5,10-methylenetetrahydrofolyl-(gamma-L-Glu)(n) + L-glutamate + ATP = (6R)-5,10-methylenetetrahydrofolyl-(gamma-L-Glu)(n+1) + ADP + phosphate + H(+) (RHEA:51912)
Cofactors recorded on its proteins: a monovalent cation (20), Mg(2+) (10), K(+) (1), NH4(+) (1)
Pathways recorded on its proteins:
- Cofactor biosynthesis; tetrahydrofolylpolyglutamate biosynthesis (32)
- Cofactor biosynthesis; tetrahydrofolate biosynthesis; 7,8-dihydrofolate from 2-amino-4-hydroxy-6-hydroxymethyl-7,8-dihydropteridine diphosphate and 4-aminobenzoate (9)

Swiss-Prot proteins (33 in 30 organisms):
- Arabidopsis thaliana (Mouse-ear cress): FPGS1 (F4K2A1), FPGS2 (F4J2K2), FPGS3 (Q8W035)
- Bacillus subtilis (strain 168): folC (Q05865)
- Bos taurus (Bovine): FPGS (A6H751)
- Buchnera aphidicola subsp. Acyrthosiphon pisum (strain APS) (Acyrthosiphon pisum symbiotic bacterium): folC (P57265)
- Buchnera aphidicola subsp. Baizongia pistaciae (strain Bp): folC (Q89AT2)
- Buchnera aphidicola subsp. Schizaphis graminum (strain Sg): folC (Q8K9X3)
- Caenorhabditis elegans: F25B5.6 (Q09509)
- Candida albicans (Yeast): MET7 (Q9Y893)
- Cricetulus griseus (Chinese hamster) (Cricetulus barabensis griseus): FPGS (Q924L9)
- Dictyostelium discoideum (Social amoeba): folC (Q54CY5)
- Escherichia coli (strain K12): folC (P08192)
- Haemophilus influenzae (strain ATCC 51907 / DSM 11121 / KW20 / Rd): folC (P43775)
- Halobacterium salinarum (strain ATCC 700922 / JCM 11081 / NRC-1) (Halobacterium halobium): folP (Q9HS44)
- Haloferax volcanii (strain ATCC 29605 / DSM 3757 / JCM 8879 / NBRC 14742 / NCIMB 2012 / VKM B-1768 / DS2) (Halobacterium volcanii): folCP (D4GW05)
- Homo sapiens (Human): FPGS (Q05932)
- Lacticaseibacillus casei (Lactobacillus casei): fpgS (P15925)
- Mus musculus (Mouse): Fpgs (P48760)
- Mycobacterium tuberculosis (strain ATCC 25618 / H37Rv): folC (I6Y0R5)
- Neurospora crassa (strain ATCC 24698 / 74-OR23-1A / CBS 708.71 / DSM 1257 / FGSC 987): met-6 (O13492)
- Saccharomyces cerevisiae (strain ATCC 204508 / S288c) (Baker's yeast): RMA1 (P36001), MET7 (Q08645)
- Saccharomyces cerevisiae (strain AWRI1631) (Baker's yeast): MET7 (B5VSC3)
- Saccharomyces cerevisiae (strain AWRI796) (Baker's yeast): MET7 (E7KIA3)
- Saccharomyces cerevisiae (strain FostersB) (Baker's yeast): MET7 (E7Q9C7)
- Saccharomyces cerevisiae (strain FostersO) (Baker's yeast): MET7 (E7NMM0)
- Saccharomyces cerevisiae (strain Lalvin EC1118 / Prise de mousse) (Baker's yeast): MET7 (C8ZGZ3)
- Saccharomyces cerevisiae (strain Lalvin QA23) (Baker's yeast): MET7 (E7KUJ4)
- Saccharomyces cerevisiae (strain RM11-1a) (Baker's yeast): MET7 (B3LJR0)
- Saccharomyces cerevisiae (strain YJM789) (Baker's yeast): MET7 (A6ZP80)
- Saccharomyces cerevisiae (strain Zymaflore VL3) (Baker's yeast): MET7 (E7QKX4)
- Schizosaccharomyces pombe (strain 972 / ATCC 24843) (Fission yeast): met7 (O74742)

This is EC 6.3.2.17, tetrahydrofolate synthase.
Other names: folate polyglutamate synthetase; folylpoly(gamma-glutamate) synthase; folylpoly-gamma-glutamate synthase; folylpoly-gamma-glutamate synthetase-dihydrofolate synthetase; folylpolyglutamate synthase; folylpolyglutamate synthetase; folylpolyglutamyl synthetase; formyltetrahydropteroyldiglutamate synthetase; FPGS; N(10)-formyltetrahydropteroyldiglutamate synthetase; tetrahydrofolate:L-glutamate gamma-ligase (ADP-forming); tetrahydrofolylpolyglutamate synthase
Class: Ligases (EC 6.-.-.-) > Forming carbon-nitrogen bonds (EC 6.3.-.-) > Acid--amino-acid ligases (peptide synthases) (EC 6.3.2.-)
Comments:
- In some bacteria, a single protein catalyzes both this activity and that of EC 6.3.2.12, the combined activity of which leads to the formation of the cofactor polyglutamated tetrahydropteroate (H4PteGlun), i.e. various tetrahydrofolates (H4folate).
- In contrast, the activities are located on separate proteins in most eukaryotes studied to date.
- In Arabidopsis thaliana, this enzyme is present as distinct isoforms in the mitochondria, the cytosol and the chloroplast.
- Each isoform is encoded by a separate gene, a situation that is unique among eukaryotes.
- As the affinity of folate-dependent enzymes increases markedly with the number of glutamic residues, the tetrahydropteroyl polyglutamates are the preferred cofactors of C1 metabolism.
- The enzymes from different sources (particularly eukaryotes versus prokaryotes) have different substrate specificities with regard to one-carbon substituents and the number of glutamate residues present on the tetrahydrofolates.
